Relations of Homo sapiens GRIN3A in Comparative Toxicogenomics Database, through Pathway Commons
Gene-to-gene relations here were derived automatically, often by joining two papers through a shared chemical. They need not mean that one gene acts on the other.

GRIN3A is affected by 17beta-hydroxy-5alpha-androstan-3-one [PMID 29581250]; 8-Br-cAMP [PMID 22079614]; CGP 52608 [PMID 28238834]; Nor-9-carboxy-delta9-THC [PMID 30521419]; aristolochic acid A [PMID 33212167]; arsenite(3-) [PMID 23974009]; benzo[a]pyrene [PMID 27901495]; fulvestrant [PMID 31601247]; methotrexate [PMID 24449571]; nickel atom [PMID 24768652]; silicon dioxide [PMID 25895662]; sodium arsenite [PMID 29319823]; sunitinib [PMID 31533062]; vorinostat [PMID 27188386].
GRIN3A is in a complex with RORA.